compound 26 [PMID: 16190743]
Type: synthetic organic

Targets:
- S1P1 receptor [S1PR1] (agonist; pIC50 9.2; human; PMID 16190743)
- S1P3 receptor [S1PR3] (agonist, selective; pIC50 4.9; human; PMID 16190743)
- S1P4 receptor [S1PR4] (agonist, selective; pIC50 7.2; human; PMID 16190743)
- S1P5 receptor [S1PR5] (agonist, selective; pIC50 9.0; human; PMID 16190743)